Folic Acid (part 24 of 43)
Mus musculus, Comparative Toxicogenomics Database, MeSH D005492

- Folic Acid inhibits the reaction [1,2-Dimethylhydrazine results in increased expression of MRPS26 mRNA] (PMID 22206623)
- [Methionine deficiency co-treated with Choline deficiency co-treated with Folic Acid deficiency] results in increased methylation of MRPS26 gene (PMID 20938992)
- [1,2-Dimethylhydrazine co-treated with Folic Acid] results in decreased expression of MRPS28 mRNA (PMID 22206623)
- Folic Acid inhibits the reaction [1,2-Dimethylhydrazine results in increased expression of MRPS30 mRNA] (PMID 22206623)
- [1,2-Dimethylhydrazine co-treated with Folic Acid] results in decreased expression of MRPS31 mRNA (PMID 22206623)
- [1,2-Dimethylhydrazine co-treated with Folic Acid] results in decreased expression of MRPS33 mRNA (PMID 22206623)
- [1,2-Dimethylhydrazine co-treated with Folic Acid] results in decreased expression of MRPS34 mRNA (PMID 22206623)
- Folic Acid inhibits the reaction [1,2-Dimethylhydrazine results in increased expression of MRPS35 mRNA] (PMID 22206623)
- [1,2-Dimethylhydrazine co-treated with Folic Acid] results in decreased expression of MRPS36 mRNA (PMID 22206623)
- [1,2-Dimethylhydrazine co-treated with Folic Acid] results in decreased expression of MRPS6 mRNA (PMID 22206623)
- [Methionine deficiency co-treated with Choline deficiency co-treated with Folic Acid deficiency] results in decreased methylation of MRPS6 gene (PMID 20938992)
- Folic Acid inhibits the reaction [1,2-Dimethylhydrazine results in increased expression of MRPS7 mRNA] (PMID 22206623)
- [Methionine deficiency co-treated with Choline deficiency co-treated with Folic Acid deficiency] results in decreased methylation of MRPS9 gene (PMID 20938992)
- [1,2-Dimethylhydrazine co-treated with Folic Acid] results in decreased expression of MRTFA mRNA (PMID 22206623)
- Folic Acid inhibits the reaction [1,2-Dimethylhydrazine results in increased expression of MRTO4 mRNA] (PMID 22206623)
- [Methionine deficiency co-treated with Choline deficiency co-treated with Folic Acid deficiency] results in increased expression of MS4A4D mRNA (PMID 20938992)
- [Methionine deficiency co-treated with Choline deficiency co-treated with Folic Acid deficiency] results in increased expression of MS4A6B mRNA (PMID 20938992)
- [Methionine deficiency co-treated with Choline deficiency co-treated with Folic Acid deficiency] results in increased expression of MS4A6C mRNA (PMID 20938992)
- [Methionine deficiency co-treated with Choline deficiency co-treated with Folic Acid deficiency] results in increased expression of MS4A6D mRNA (PMID 20938992)
- [Methionine deficiency co-treated with Choline deficiency co-treated with Folic Acid deficiency] results in increased expression of MS4A7 mRNA (PMID 20938992)
- [1,2-Dimethylhydrazine co-treated with Folic Acid] results in decreased expression of MS4A8A mRNA (PMID 22206623)
- [1,2-Dimethylhydrazine co-treated with Folic Acid] results in decreased expression of MSANTD4 mRNA (PMID 22206623)
- [1,2-Dimethylhydrazine co-treated with Folic Acid] results in decreased expression of MSH2 mRNA (PMID 22206623)
- [1,2-Dimethylhydrazine co-treated with Folic Acid] results in decreased expression of MSH6 mRNA (PMID 22206623)
- [1,2-Dimethylhydrazine co-treated with Folic Acid] results in decreased expression of MSI1 mRNA (PMID 22206623)
- [Methionine deficiency co-treated with Choline deficiency co-treated with Folic Acid deficiency] results in decreased methylation of MSI1 gene (PMID 20938992)
- Folic Acid inhibits the reaction [1,2-Dimethylhydrazine results in decreased expression of MSI2 mRNA] (PMID 22206623)
- Folic Acid inhibits the reaction [1,2-Dimethylhydrazine results in decreased expression of MSL3 mRNA] (PMID 22206623)
- [Choline deficiency co-treated with Folic Acid deficiency co-treated with Methionine deficiency] results in increased expression of MSLN mRNA (PMID 29127188)
- [1,2-Dimethylhydrazine co-treated with Folic Acid] results in decreased expression of MSMO1 mRNA (PMID 22206623)
- [Methionine deficiency co-treated with Choline deficiency co-treated with Folic Acid deficiency] results in decreased methylation of MSMO1 gene (PMID 20938992)
- [Methionine deficiency co-treated with Choline deficiency co-treated with Folic Acid deficiency] results in increased expression of MSN mRNA (PMID 20938992)
- [Methionine deficiency co-treated with Choline deficiency co-treated with Folic Acid deficiency] results in increased expression of MSR1 mRNA (PMID 20938992)
- [1,2-Dimethylhydrazine co-treated with Folic Acid] results in decreased expression of MSRB2 mRNA (PMID 22206623)
- [1,2-Dimethylhydrazine co-treated with Folic Acid] results in decreased expression of MST1R mRNA (PMID 22206623)
- Folic Acid inhibits the reaction [1,2-Dimethylhydrazine results in increased expression of MSTO1 mRNA] (PMID 22206623)
- [Methionine deficiency co-treated with Choline deficiency co-treated with Folic Acid deficiency] results in increased methylation of MSX1 gene (PMID 20938992)
- [Methionine deficiency co-treated with Choline deficiency co-treated with Folic Acid deficiency] results in decreased methylation of MSX3 gene (PMID 20938992)
- icariin inhibits the reaction [Folic Acid results in increased expression of MT1 protein] (PMID 38272249)
- [Methionine deficiency co-treated with Choline deficiency co-treated with Folic Acid deficiency] results in increased expression of MT1 mRNA (PMID 20938992)
- Folic Acid inhibits the reaction [Doxorubicin results in increased expression of MT2 mRNA] (PMID 28608983)
- icariin inhibits the reaction [Folic Acid results in increased expression of MT2 protein] (PMID 38272249)
- [Methionine deficiency co-treated with Choline deficiency co-treated with Folic Acid deficiency] results in increased expression of MT2 mRNA (PMID 20938992)
- Folic Acid inhibits the reaction [1,2-Dimethylhydrazine results in increased expression of MT3 mRNA] (PMID 22206623)
- Folic Acid inhibits the reaction [1,2-Dimethylhydrazine results in increased expression of MTAP mRNA] (PMID 22206623)
- [Methionine deficiency co-treated with Choline deficiency co-treated with Folic Acid deficiency] results in decreased methylation of MTAP gene (PMID 20938992)
- [1,2-Dimethylhydrazine co-treated with Folic Acid] results in increased expression of MTCH1 mRNA (PMID 22206623)
- [Methionine deficiency co-treated with Choline deficiency co-treated with Folic Acid deficiency] results in decreased methylation of MTCH1 gene (PMID 20938992)
- [1,2-Dimethylhydrazine co-treated with Folic Acid] results in decreased expression of MTCH2 mRNA (PMID 22206623)
- [1,2-Dimethylhydrazine co-treated with Folic Acid] results in decreased expression of MTDH mRNA (PMID 22206623)
- [1,2-Dimethylhydrazine co-treated with Folic Acid] results in decreased expression of MTF2 mRNA (PMID 22206623)
- [1,2-Dimethylhydrazine co-treated with Folic Acid] results in decreased expression of MTFP1 mRNA (PMID 22206623)
- [1,2-Dimethylhydrazine co-treated with Folic Acid] results in decreased expression of MTFR1 mRNA (PMID 22206623)
- [1,2-Dimethylhydrazine co-treated with Folic Acid] results in decreased expression of MTFR1L mRNA (PMID 22206623)
- [1,2-Dimethylhydrazine co-treated with Folic Acid] results in increased expression of MTG2 mRNA (PMID 22206623)
- [Choline deficiency co-treated with Folic Acid deficiency] affects the expression of MTHFD1 mRNA (PMID 23439872)
- Folic Acid inhibits the reaction [1,2-Dimethylhydrazine results in increased expression of MTHFD1 mRNA] (PMID 22206623)
- [Methionine deficiency co-treated with Choline deficiency co-treated with Folic Acid deficiency] results in decreased expression of MTHFD1 mRNA (PMID 20938992)
- [1,2-Dimethylhydrazine co-treated with Folic Acid] results in decreased expression of MTHFD1L mRNA (PMID 22206623)
- [Methionine deficiency co-treated with Choline deficiency co-treated with Folic Acid deficiency] results in increased expression of MTHFD1L mRNA (PMID 20938992)
- [Methionine deficiency co-treated with Choline deficiency co-treated with Folic Acid deficiency] results in increased methylation of MTHFD1L gene (PMID 20938992)
- [Methionine deficiency co-treated with Choline deficiency co-treated with Folic Acid deficiency] results in increased expression of MTHFD2 mRNA (PMID 20938992)
- [Choline deficiency co-treated with Folic Acid deficiency] affects the expression of MTHFR mRNA (PMID 23439872)
- [Choline deficiency co-treated with Folic Acid deficiency co-treated with Methionine deficiency] results in increased expression of MTHFR mRNA (PMID 29127188)
- Folic Acid inhibits the reaction [Methotrexate results in decreased expression of MTHFR mRNA] (PMID 30502384)
- [Methionine deficiency co-treated with Choline deficiency co-treated with Folic Acid deficiency] results in increased expression of MTHFR mRNA (PMID 20938992)
- MTHFR protein affects the susceptibility to Folic Acid (PMID 25733650)
- [1,2-Dimethylhydrazine co-treated with Folic Acid] results in decreased expression of MTHFSD mRNA (PMID 22206623)
- [Methionine deficiency co-treated with Choline deficiency co-treated with Folic Acid deficiency] results in increased expression of MTHFSD mRNA (PMID 20938992)
- [1,2-Dimethylhydrazine co-treated with Folic Acid] results in increased expression of MTIF2 mRNA (PMID 22206623)
- [1,2-Dimethylhydrazine co-treated with Folic Acid] results in decreased expression of MTLN mRNA (PMID 22206623)
- [Methionine deficiency co-treated with Choline deficiency co-treated with Folic Acid deficiency] results in increased expression of MTMR11 mRNA (PMID 20938992)
- [1,2-Dimethylhydrazine co-treated with Folic Acid] results in decreased expression of MTMR2 mRNA (PMID 22206623)
- [Methionine deficiency co-treated with Choline deficiency co-treated with Folic Acid deficiency] results in decreased expression of MTMR4 mRNA (PMID 20938992)
- [Methionine deficiency co-treated with Choline deficiency co-treated with Folic Acid deficiency] results in increased methylation of MTMR4 gene (PMID 20938992)
- [1,2-Dimethylhydrazine co-treated with Folic Acid] results in decreased expression of MTMR6 mRNA (PMID 22206623)
- [Methionine deficiency co-treated with Choline deficiency co-treated with Folic Acid deficiency] results in increased methylation of MTMR6 gene (PMID 20938992)
- [Methionine deficiency co-treated with Choline deficiency co-treated with Folic Acid deficiency] results in increased methylation of MTMR7 gene (PMID 20938992)
- [1,2-Dimethylhydrazine co-treated with Folic Acid] results in decreased expression of MTPAP mRNA (PMID 22206623)
- [1,2-Dimethylhydrazine co-treated with Folic Acid] results in decreased expression of MTRES1 mRNA (PMID 22206623)
- [1,2-Dimethylhydrazine co-treated with Folic Acid] results in decreased expression of MTREX mRNA (PMID 22206623)
- [Choline deficiency co-treated with Folic Acid deficiency] affects the expression of MTRR mRNA (PMID 23439872)
- Folic Acid inhibits the reaction [Methotrexate results in decreased expression of MTRR mRNA] (PMID 30502384)
- [Methionine deficiency co-treated with Choline deficiency co-treated with Folic Acid deficiency] results in decreased expression of MTTP mRNA (PMID 20938992)
- [1,2-Dimethylhydrazine co-treated with Folic Acid] results in decreased expression of MTX2 mRNA (PMID 22206623)
- [Methionine deficiency co-treated with Choline deficiency co-treated with Folic Acid deficiency] results in increased expression of MUC1 mRNA (PMID 20938992)
- [Methionine deficiency co-treated with Choline deficiency co-treated with Folic Acid deficiency] results in increased expression of MUC13 mRNA (PMID 20938992)
- Folic Acid inhibits the reaction [1,2-Dimethylhydrazine results in decreased expression of MUC2 mRNA] (PMID 22206623)
- [1,2-Dimethylhydrazine co-treated with Folic Acid] results in decreased expression of MUC20 mRNA (PMID 22206623)
- [Methionine deficiency co-treated with Choline deficiency co-treated with Folic Acid deficiency] results in increased expression of MUC4 mRNA (PMID 20938992)
- icariin inhibits the reaction [Folic Acid results in increased expression of MUP1 protein] (PMID 38272249)
- icariin inhibits the reaction [Folic Acid results in increased expression of MUP2 protein] (PMID 38272249)
- icariin inhibits the reaction [Folic Acid results in increased expression of MUP3 protein] (PMID 38272249)
- [Methionine deficiency co-treated with Choline deficiency co-treated with Folic Acid deficiency] results in increased expression of MUSTN1 mRNA (PMID 20938992)
- Decitabine inhibits the reaction [Folic Acid results in decreased expression of MUTYH mRNA] (PMID 39617304)
- [1,2-Dimethylhydrazine co-treated with Folic Acid] results in decreased expression of MVB12A mRNA (PMID 22206623)
- Folic Acid inhibits the reaction [1,2-Dimethylhydrazine results in increased expression of MVD mRNA] (PMID 22206623)
- Folic Acid inhibits the reaction [1,2-Dimethylhydrazine results in increased expression of MVP mRNA] (PMID 22206623)
- [1,2-Dimethylhydrazine co-treated with Folic Acid] results in decreased expression of MX2 mRNA (PMID 22206623)
- [1,2-Dimethylhydrazine co-treated with Folic Acid] results in decreased expression of MXD4 mRNA (PMID 22206623)
- [Methionine deficiency co-treated with Choline deficiency co-treated with Folic Acid deficiency] results in decreased methylation of MXI1 gene (PMID 20938992)
- [Methionine deficiency co-treated with Choline deficiency co-treated with Folic Acid deficiency] results in decreased methylation of MXRA7 gene (PMID 20938992)
- [Methionine deficiency co-treated with Choline deficiency co-treated with Folic Acid deficiency] results in decreased methylation of MXRA8 gene (PMID 20938992)
- Folic Acid inhibits the reaction [1,2-Dimethylhydrazine results in increased expression of MYADM mRNA] (PMID 22206623)
- Folic Acid inhibits the reaction [1,2-Dimethylhydrazine results in decreased expression of MYB mRNA] (PMID 22206623)
- Folic Acid inhibits the reaction [Valproic Acid results in decreased expression of MYB protein] (PMID 16112698)
- Folic Acid inhibits the reaction [1,2-Dimethylhydrazine results in increased expression of MYBL2 mRNA] (PMID 22206623)
- Folic Acid inhibits the reaction [1,2-Dimethylhydrazine results in increased expression of MYC mRNA] (PMID 22206623)
- [Methionine deficiency co-treated with Choline deficiency co-treated with Folic Acid deficiency] results in increased expression of MYC mRNA (PMID 20938992)
- [Methionine deficiency co-treated with Choline deficiency co-treated with Folic Acid deficiency] results in increased expression of MYCBPAP mRNA (PMID 20938992)
- [Methionine co-treated with Choline co-treated with Folic Acid co-treated with Betaine co-treated with Vitamin B 12 co-treated with Zinc] results in decreased expression of MYCL mRNA (PMID 33549593)
- [Methionine deficiency co-treated with Choline deficiency co-treated with Folic Acid deficiency] results in increased methylation of MYCL gene (PMID 20938992)
- [Methionine deficiency co-treated with Choline deficiency co-treated with Folic Acid deficiency] results in decreased expression of MYCN mRNA (PMID 20938992)
- [Methionine deficiency co-treated with Choline deficiency co-treated with Folic Acid deficiency] results in decreased methylation of MYCN gene (PMID 20938992)
- [1,2-Dimethylhydrazine co-treated with Folic Acid] results in decreased expression of MYD88 mRNA (PMID 22206623)
- Folic Acid inhibits the reaction [Lipopolysaccharides results in increased expression of MYD88] (PMID 24177262)
- Folic Acid inhibits the reaction [1,2-Dimethylhydrazine results in increased expression of MYG1 mRNA] (PMID 22206623)
- [Methionine deficiency co-treated with Choline deficiency co-treated with Folic Acid deficiency] results in increased methylation of MYH10 gene (PMID 20938992)
- [1,2-Dimethylhydrazine co-treated with Folic Acid] results in decreased expression of MYH9 mRNA (PMID 22206623)
- [Methionine deficiency co-treated with Choline deficiency co-treated with Folic Acid deficiency] results in decreased methylation of MYH9 gene (PMID 20938992)
- Folic Acid inhibits the reaction [1,2-Dimethylhydrazine results in increased expression of MYL1 mRNA] (PMID 22206623)
- [1,2-Dimethylhydrazine co-treated with Folic Acid] results in increased expression of MYL12A mRNA (PMID 22206623)
- [1,2-Dimethylhydrazine co-treated with Folic Acid] results in decreased expression of MYL6 mRNA (PMID 22206623)
- [Methionine deficiency co-treated with Choline deficiency co-treated with Folic Acid deficiency] results in increased expression of MYL9 mRNA (PMID 20938992)
- [1,2-Dimethylhydrazine co-treated with Folic Acid] results in decreased expression of MYLIP mRNA (PMID 22206623)
- Folic Acid inhibits the reaction [1,2-Dimethylhydrazine results in increased expression of MYLK mRNA] (PMID 22206623)
- [1,2-Dimethylhydrazine co-treated with Folic Acid] results in increased expression of MYNN mRNA (PMID 22206623)
- [Methionine deficiency co-treated with Choline deficiency co-treated with Folic Acid deficiency] results in decreased methylation of MYNN gene (PMID 20938992)
- [1,2-Dimethylhydrazine co-treated with Folic Acid] results in decreased expression of MYO15B mRNA (PMID 22206623)
- [Methionine deficiency co-treated with Choline deficiency co-treated with Folic Acid deficiency] results in increased expression of MYO15B mRNA (PMID 20938992)
- Folic Acid inhibits the reaction [1,2-Dimethylhydrazine results in increased expression of MYO18A mRNA] (PMID 22206623)
- [Methionine deficiency co-treated with Choline deficiency co-treated with Folic Acid deficiency] results in increased expression of MYO18B mRNA (PMID 20938992)
- [1,2-Dimethylhydrazine co-treated with Folic Acid] results in decreased expression of MYO19 mRNA (PMID 22206623)
- [Methionine deficiency co-treated with Choline deficiency co-treated with Folic Acid deficiency] results in decreased expression of MYO1B mRNA (PMID 20938992)
- [Methionine deficiency co-treated with Choline deficiency co-treated with Folic Acid deficiency] results in decreased methylation of and results in increased expression of MYO1C (PMID 20938992)
- [Methionine deficiency co-treated with Choline deficiency co-treated with Folic Acid deficiency] results in decreased methylation of MYO1C gene (PMID 20938992)
- [Methionine deficiency co-treated with Choline deficiency co-treated with Folic Acid deficiency] results in increased expression of MYO1C mRNA (PMID 20938992)
- [1,2-Dimethylhydrazine co-treated with Folic Acid] results in decreased expression of MYO1D mRNA (PMID 22206623)
- [Methionine deficiency co-treated with Choline deficiency co-treated with Folic Acid deficiency] results in increased expression of MYO1F mRNA (PMID 20938992)
- [1,2-Dimethylhydrazine co-treated with Folic Acid] results in increased expression of MYO5A mRNA (PMID 22206623)
- [Methionine deficiency co-treated with Choline deficiency co-treated with Folic Acid deficiency] results in increased expression of MYO5A mRNA (PMID 20938992)
- [1,2-Dimethylhydrazine co-treated with Folic Acid] results in decreased expression of MYO5B mRNA (PMID 22206623)
- [Methionine deficiency co-treated with Choline deficiency co-treated with Folic Acid deficiency] results in decreased expression of MYO6 mRNA (PMID 20938992)
- [1,2-Dimethylhydrazine co-treated with Folic Acid] results in increased expression of MYO9B mRNA (PMID 22206623)
- [Methionine deficiency co-treated with Choline deficiency co-treated with Folic Acid deficiency] results in increased expression of MYOF mRNA (PMID 20938992)
- [Methionine deficiency co-treated with Choline deficiency co-treated with Folic Acid deficiency] results in increased expression of MYOM1 mRNA (PMID 20938992)
- [Methionine deficiency co-treated with Choline deficiency co-treated with Folic Acid deficiency] results in decreased methylation of MYOZ1 gene (PMID 20938992)
- Folic Acid inhibits the reaction [1,2-Dimethylhydrazine results in decreased expression of MYRIP mRNA] (PMID 22206623)
- [Methionine deficiency co-treated with Choline deficiency co-treated with Folic Acid deficiency] results in decreased methylation of MZF1 gene (PMID 20938992)
- [1,2-Dimethylhydrazine co-treated with Folic Acid] results in decreased expression of MZT1 mRNA (PMID 22206623)
- [1,2-Dimethylhydrazine co-treated with Folic Acid] results in decreased expression of MZT2 mRNA (PMID 22206623)
- [Methionine deficiency co-treated with Choline deficiency co-treated with Folic Acid deficiency] results in increased methylation of N4BP2L1 gene (PMID 20938992)
- Folic Acid inhibits the reaction [1,2-Dimethylhydrazine results in increased expression of N4BP3 mRNA] (PMID 22206623)
- Folic Acid inhibits the reaction [1,2-Dimethylhydrazine results in increased expression of NAA10 mRNA] (PMID 22206623)
- [1,2-Dimethylhydrazine co-treated with Folic Acid] results in increased expression of NAA15 mRNA (PMID 22206623)
- [1,2-Dimethylhydrazine co-treated with Folic Acid] results in decreased expression of NAA20 mRNA (PMID 22206623)
- [Doxorubicin co-treated with Folic Acid] results in increased expression of NAA30 mRNA (PMID 28608983)
- [1,2-Dimethylhydrazine co-treated with Folic Acid] results in decreased expression of NAA38 mRNA (PMID 22206623)
- [1,2-Dimethylhydrazine co-treated with Folic Acid] results in decreased expression of NAA50 mRNA (PMID 22206623)
- [1,2-Dimethylhydrazine co-treated with Folic Acid] results in increased expression of NAA60 mRNA (PMID 22206623)
- [1,2-Dimethylhydrazine co-treated with Folic Acid] results in decreased expression of NAA80 mRNA (PMID 22206623)
- Folic Acid inhibits the reaction [1,2-Dimethylhydrazine results in increased expression of NAAA mRNA] (PMID 22206623)
- [1,2-Dimethylhydrazine co-treated with Folic Acid] results in decreased expression of NAB1 mRNA (PMID 22206623)
- [Methionine deficiency co-treated with Choline deficiency co-treated with Folic Acid deficiency] results in increased methylation of NAB1 gene (PMID 20938992)
- [1,2-Dimethylhydrazine co-treated with Folic Acid] results in increased expression of NABP2 mRNA (PMID 22206623)
- [1,2-Dimethylhydrazine co-treated with Folic Acid] results in decreased expression of NACA mRNA (PMID 22206623)
- [Methionine deficiency co-treated with Choline deficiency co-treated with Folic Acid deficiency] results in decreased methylation of NACC2 gene (PMID 20938992)
- [1,2-Dimethylhydrazine co-treated with Folic Acid] results in decreased expression of NADSYN1 mRNA (PMID 22206623)
- [Methionine deficiency co-treated with Choline deficiency co-treated with Folic Acid deficiency] results in decreased methylation of NAE1 gene (PMID 20938992)
- Folic Acid inhibits the reaction [1,2-Dimethylhydrazine results in increased expression of NAGLU mRNA] (PMID 22206623)
- [1,2-Dimethylhydrazine co-treated with Folic Acid] results in decreased expression of NAGPA mRNA (PMID 22206623)
- [1,2-Dimethylhydrazine co-treated with Folic Acid] results in decreased expression of NAIP1 mRNA (PMID 22206623)
- [1,2-Dimethylhydrazine co-treated with Folic Acid] results in decreased expression of NAIP2 mRNA (PMID 22206623)
- [Methionine deficiency co-treated with Choline deficiency co-treated with Folic Acid deficiency] results in increased expression of NAIP2 mRNA (PMID 20938992)
- [1,2-Dimethylhydrazine co-treated with Folic Acid] results in decreased expression of NAMPT mRNA (PMID 22206623)
- [Methionine deficiency co-treated with Choline deficiency co-treated with Folic Acid deficiency] results in increased methylation of NANP gene (PMID 20938992)
- [Methionine deficiency co-treated with Choline deficiency co-treated with Folic Acid deficiency] results in increased methylation of NANS gene (PMID 20938992)
- [1,2-Dimethylhydrazine co-treated with Folic Acid] results in decreased expression of NAP1L1 mRNA (PMID 22206623)
- [Methionine deficiency co-treated with Choline deficiency co-treated with Folic Acid deficiency] results in decreased methylation of NAP1L1 gene (PMID 20938992)
- [1,2-Dimethylhydrazine co-treated with Folic Acid] results in decreased expression of NAP1L4 mRNA (PMID 22206623)
- [Methionine deficiency co-treated with Choline deficiency co-treated with Folic Acid deficiency] results in increased methylation of NAPA gene (PMID 20938992)
- [1,2-Dimethylhydrazine co-treated with Folic Acid] results in increased expression of NAPEPLD mRNA (PMID 22206623)
- [1,2-Dimethylhydrazine co-treated with Folic Acid] results in decreased expression of NAPRT mRNA (PMID 22206623)
- [Methionine deficiency co-treated with Choline deficiency co-treated with Folic Acid deficiency] results in increased expression of NAPSA mRNA (PMID 20938992)
- [Methionine deficiency co-treated with Choline deficiency co-treated with Folic Acid deficiency] results in decreased expression of NARF mRNA (PMID 20938992)
- [1,2-Dimethylhydrazine co-treated with Folic Acid] results in decreased expression of NARS1 mRNA (PMID 22206623)
- [Methionine deficiency co-treated with Choline deficiency co-treated with Folic Acid deficiency] results in decreased expression of NARS2 mRNA (PMID 20938992)
- [1,2-Dimethylhydrazine co-treated with Folic Acid] results in decreased expression of NAT2 mRNA (PMID 22206623)
- [Methionine deficiency co-treated with Choline deficiency co-treated with Folic Acid deficiency] results in increased methylation of NAT5 gene (PMID 20938992)
- [Methionine deficiency co-treated with Choline deficiency co-treated with Folic Acid deficiency] results in increased expression of NAT8 mRNA (PMID 20938992)
- [Methionine deficiency co-treated with Choline deficiency co-treated with Folic Acid deficiency] results in decreased expression of NAT8F2 mRNA (PMID 20938992)
- [Methionine deficiency co-treated with Choline deficiency co-treated with Folic Acid deficiency] results in decreased methylation of NAT8L gene (PMID 20938992)
- [1,2-Dimethylhydrazine co-treated with Folic Acid] results in decreased expression of NATD1 mRNA (PMID 22206623)
- [1,2-Dimethylhydrazine co-treated with Folic Acid] results in decreased expression of NAXD mRNA (PMID 22206623)
- [1,2-Dimethylhydrazine co-treated with Folic Acid] results in decreased expression of NAXE mRNA (PMID 22206623)
- [1,2-Dimethylhydrazine co-treated with Folic Acid] results in decreased expression of NBDY mRNA (PMID 22206623)
- [Methionine deficiency co-treated with Choline deficiency co-treated with Folic Acid deficiency] results in increased methylation of NBL1 gene (PMID 20938992)
- Folic Acid inhibits the reaction [1,2-Dimethylhydrazine results in increased expression of NBR1 mRNA] (PMID 22206623)
- [1,2-Dimethylhydrazine co-treated with Folic Acid] results in increased expression of NCAM1 mRNA (PMID 22206623)
- [Methionine deficiency co-treated with Choline deficiency co-treated with Folic Acid deficiency] results in decreased methylation of and results in increased expression of NCAM1 (PMID 20938992)
- [Methionine deficiency co-treated with Choline deficiency co-treated with Folic Acid deficiency] results in decreased methylation of NCAM1 gene (PMID 20938992)
- [Methionine deficiency co-treated with Choline deficiency co-treated with Folic Acid deficiency] results in increased expression of NCAM1 mRNA (PMID 20938992)
- [1,2-Dimethylhydrazine co-treated with Folic Acid] results in decreased expression of NCAPD2 mRNA (PMID 22206623)
- [Methionine deficiency co-treated with Choline deficiency co-treated with Folic Acid deficiency] results in increased expression of NCAPG2 mRNA (PMID 20938992)
- [Methionine deficiency co-treated with Choline deficiency co-treated with Folic Acid deficiency] results in increased expression of NCAPH mRNA (PMID 20938992)
- [1,2-Dimethylhydrazine co-treated with Folic Acid] results in increased expression of NCDN mRNA (PMID 22206623)
- [1,2-Dimethylhydrazine co-treated with Folic Acid] results in decreased expression of NCEH1 mRNA (PMID 22206623)
- [Methionine deficiency co-treated with Choline deficiency co-treated with Folic Acid deficiency] results in increased expression of NCF1 mRNA (PMID 20938992)
- [Methionine deficiency co-treated with Choline deficiency co-treated with Folic Acid deficiency] results in increased expression of NCF2 mRNA (PMID 20938992)
- [Methionine deficiency co-treated with Choline deficiency co-treated with Folic Acid deficiency] results in increased expression of NCF4 mRNA (PMID 20938992)
- [Methionine deficiency co-treated with Choline deficiency co-treated with Folic Acid deficiency] results in increased expression of NCKAP1L mRNA (PMID 20938992)
- [1,2-Dimethylhydrazine co-treated with Folic Acid] results in increased expression of NCKAP5L mRNA (PMID 22206623)
- Folic Acid inhibits the reaction [1,2-Dimethylhydrazine results in increased expression of NCL mRNA] (PMID 22206623)
- [Methionine deficiency co-treated with Choline deficiency co-treated with Folic Acid deficiency] results in decreased methylation of NCL gene (PMID 20938992)
- [1,2-Dimethylhydrazine co-treated with Folic Acid] results in decreased expression of NCOA1 mRNA (PMID 22206623)
- [1,2-Dimethylhydrazine co-treated with Folic Acid] results in increased expression of NCOA4 mRNA (PMID 22206623)
- [Methionine deficiency co-treated with Choline deficiency co-treated with Folic Acid deficiency] results in increased methylation of NCOA4 gene (PMID 20938992)
- [Methionine deficiency co-treated with Choline deficiency co-treated with Folic Acid deficiency] results in decreased methylation of NCOA5 gene (PMID 20938992)
- [Methionine deficiency co-treated with Choline deficiency co-treated with Folic Acid deficiency] results in increased expression of NCOA7 mRNA (PMID 20938992)
- [1,2-Dimethylhydrazine co-treated with Folic Acid] results in decreased expression of NCOR1 mRNA (PMID 22206623)
- [Methionine deficiency co-treated with Choline deficiency co-treated with Folic Acid deficiency] results in decreased expression of NCOR1 mRNA (PMID 20938992)
